MNXR198613: Enoyl-CoA hydratase/aldolase

Reaction: acetyl-CoA (MNXM1104266) + 3,4-dihydroxybenzaldehyde (MNXM2779) = (E)-caffeoyl-CoA (MNXM1369521) + H2O (WATER)
Mass and charge balanced.
Compounds:
- acetyl-CoA (MNXM1104266; chebi:57288), C23H34N7O17P3S, charge -4, SMILES CC(=O)SCCNC(=O)CCNC(=O)[C@H](O)C(C)(C)COP(=O)([O-])OP(=O)([O-])OC[C@H]1O[C@@H](N2C=NC3=C2N=CN=C3N)[C@H](O)[C@@H]1OP(=O)([O-])[O-]
- 3,4-dihydroxybenzaldehyde (MNXM2779; chebi:50205), C7H6O3, charge 0, SMILES O=CC1=CC=C(O)C(O)=C1
- (E)-caffeoyl-CoA (MNXM1369521; chebi:87136), C30H38N7O19P3S, charge -4, SMILES CC(C)(COP(=O)([O-])OP(=O)([O-])OC[C@H]1O[C@@H](N2C=NC3=C2N=CN=C3N)[C@H](O)[C@@H]1OP(=O)([O-])[O-])[C@@H](O)C(=O)NCCC(=O)NCCSC(=O)/C=C/C1=CC=C(O)C(O)=C1
- H2O (WATER; mnx:WATER), H2O, charge 0, SMILES [H]O[H]
EC numbers: 4.1.2.61 (feruloyl-CoA hydratase/lyase)

The same reaction in each source database:
- MetaCyc RXN-21005: (E)-caffeoyl-CoA + H2O => 3,4-dihydroxybenzaldehyde + acetyl-CoA
- Rhea 36307: (E)-caffeoyl-CoA + H2O = 3,4-dihydroxybenzaldehyde + acetyl-CoA
- ModelSEED rxn12674 (Enoyl-CoA hydratase/aldolase; CACOAHA): H2O + Caffeoyl-CoA = Acetyl-CoA + Protocatechualdehyde
